Reaction: L-alpha-Aminobutyryl-glycine + H2O = (2S)-2-aminobutanoate + glycine
Not balanced or not checked.
Compounds:
- L-alpha-Aminobutyryl-glycine (MNXM168085; sabiorkM:28254)
- H2O (WATER; mnx:WATER), H2O, charge 0, SMILES [H]O[H]
- (2S)-2-aminobutanoate (MNXM17054; chebi:74359), C4H9NO2, charge 0, SMILES CC[C@H]([NH3+])C(=O)[O-]
- glycine (MNXM29; chebi:57305), C2H5NO2, charge 0, SMILES [NH3+]CC(=O)[O-]

The same reaction in each source database:
- SABIO-RK: H2O + L-alpha-Aminobutyryl-glycine = Glycine + L-alpha-Aminobutyrate

Names: membrane alanyl aminopeptidase; membrane dipeptidase
EC numbers: 3.4.11.2 (membrane alanyl aminopeptidase); 3.4.13.19 (membrane dipeptidase)
Source identifiers: SABIO-RK 13003
MetaNetX MNXR131669
